Possible Homo sapiens genes, matched automatically to the figure's text: IHH, SHH, GLI1, GLI2
Possible Mus musculus genes, matched automatically to the figure's text: Ihh, Shh, Gli1, Gli2

Caption: Modes of Hedgehog pathway activity in cancers. (A) Canonical ligand-independent activation occurs when mutations in pathway components, e.g., PTCH1 or SMO, cause aberrant activation of the pathway in cancer cells. (B) Tumor-suppressive activity of ligand-dependent canonical Hh signaling pathway occurs when Hh ligands produced by tumor cells activate the pathway in neighboring fibroblasts that, in turn, secrete factors, such as BMPs, back to the tumor to inhibit tumor cell growth. (C) Noncanonical oncogenic activation of GLI1 and GLI2 transcription factors in tumor cells does not rely on SMO activation. Rather, it arises from the crosstalk between other signaling pathways and GLI1 and GLI2 within the tumor cell, resulting in the activation of GLI1 and GLI2 and the transcription of Hh pathway target genes. Created with BioRender.com.
Paper: Canonical Hedgehog Pathway and Noncanonical GLI Transcription Factor Activation in Cancer. Chamey Suchors, et al. Cells. 2022 Aug;11(16):2523. PMC9406872, F3
Pathway figure: Canonical Hedgehog Pathway and Noncanonical GLI Transcription Factor Activation in Cancer
